Organism: Homo sapiens
Assembly: Homotetramer

Components:
1. GRIK2 (Glutamate receptor ionotropic, kainate 2, UniProt Q13002), 4 copies

Ligands: L-glutamate(1−) (ChEBI:29985)
Disease: A disorder characterized by significantly below average general intellectual functioning associated with impairments in adaptive behavior and manifested during the developmental period [MONDO:0019502].
PDB structures: 3QXM
Evidence: physical interaction evidence used in manual assertion (ECO:0000353); intact:EBI-48420074
References: PMID 34706237, PMID 34739836, PMID 21893069

Complex: GluK2 glutamate ionotropic kainate-type receptor complex
Complex Portal accession: CPX-8468
Also called: Kainate 2 receptor complex; KAR receptor complex; Glutamate receptor 6 complex (GluR6); GluK2 complex

An ionotropic glutamate receptor which localizes either post-synaptically to drive synaptic depolarization or pre-synaptically to regulate neurotransmitter release. Belonging to the kainate-type glutamate receptors (KARs) sub-family, GluKs are ligand-gated cation channels activated by the neurotransmitter L-glutamate. GluKs play complex roles in neural development and CNS function. Implicated in neurodevelopmental disorders leading to intellectural disability as well as, nervous system disorders including epilepsy, neuropathic pain, austism, bipolar disorder and schizophrenia.

Properties: GluKs are modular in structure, where a receptor is comprised of an extracellular N-terminal domain (NTD), a ligand-binding domain (LBD), three transmembrane domains (TMDs), a re-entrant P loop, and an intracellular C-terminal domain. GluKs are able to co-assemble to generate functionally diverse receptors with a range of biophysical properties. GluKs form tetrameric cation conductive channels that become activated by glutamate released presynaptically. GluK binding to L-glutamate results in a conformational change which leads to the opening of the cation channel. This causes the conversion of a chemical signal into an electrical impulse and an influx of calcium and sodium ions, leading to membrane depolarization. The receptor then desensitizes rapidly and enters a transient inactive state, characterized by the presence of the bound agonist.

Gene Ontology: glutamate receptor signaling pathway (GO:0007215); kainate selective glutamate receptor complex (GO:0032983); kainate selective glutamate receptor activity (GO:0015277); glutamatergic synapse (GO:0098978); ligand-gated monoatomic ion channel activity involved in regulation of presynaptic membrane potential (GO:0099507); glutamate binding (GO:0016595)